C1c-C1z:*-O2x:C1b+C1c+O1a-C1b+C1y+O1a; O1a-O2x:*-C1z:C1c-C1y
KEGG reaction class RC00085 (atom-type changes at the reaction centre, the different atoms and the matched atoms)

Substrate-product pairs
* D-Fructose 6-phosphate / D-Mannitol 1-phosphate
* D-Fructose 6-phosphate / Sorbitol 6-phosphate
* D-Fructose / Mannitol
* D-Fructose / D-Sorbitol
* D-Mannonate / D-Fructuronate
* D-Tagaturonate / D-Altronate
* D-Tagaturonate / L-Galactonate
* D-Mannitol 1-phosphate / beta-D-Fructose 6-phosphate
* L-Gulonate / D-Fructuronate
* Sorbitol 6-phosphate / beta-D-Fructose 6-phosphate
* D-Tagatose 6-phosphate / Galactitol 1-phosphate
* L-Fructose / L-Glucitol

Reactions
* D-Mannitol 1-phosphate + NAD+ <=> D-Fructose 6-phosphate + NADH + H+ (R00758)
* Mannitol + 2 Ferricytochrome c <=> D-Fructose + 2 Ferrocytochrome c + 2 H+ (R00865)
* Mannitol + NAD+ <=> D-Fructose + NADH + H+ (R00868)
* Mannitol + NADP+ <=> D-Fructose + NADPH + H+ (R00870)
* D-Fructose + D-Glucose <=> D-Glucono-1,5-lactone + D-Sorbitol (R00874)
* D-Sorbitol + NAD+ <=> D-Fructose + NADH + H+ (R00875)
* D-Mannonate + NAD+ <=> D-Fructuronate + NADH + H+ (R02454)
* D-Altronate + NAD+ <=> D-Tagaturonate + NADH + H+ (R02555)
* D-Mannitol 1-phosphate + NAD+ <=> beta-D-Fructose 6-phosphate + NADH + H+ (R02703)
* Galactitol 1-phosphate + NAD+ <=> D-Tagatose 6-phosphate + NADH + H+ (R05571)
* Sorbitol 6-phosphate + NAD+ <=> beta-D-Fructose 6-phosphate + NADH + H+ (R05607)
* Sorbitol 6-phosphate + NAD+ <=> D-Fructose 6-phosphate + NADH + H+ (R07133)
* L-Glucitol + NAD+ <=> L-Fructose + NADH + H+ (R08536)
* L-Gulonate + NAD+ <=> D-Fructuronate + NADH + H+ (R10848)
* L-Galactonate + NAD+ <=> D-Tagaturonate + NADH + H+ (R12146)

Pathways
* Pentose and glucuronate interconversions (rn00040)
* Fructose and mannose metabolism (rn00051)
* Galactose metabolism (rn00052)
* Ascorbate and aldarate metabolism (rn00053)
* Metabolic pathways (rn01100)
* Microbial metabolism in diverse environments (rn01120)

Orthologs
* D-arabinitol 4-dehydrogenase [EC:1.1.1.11] (K00007)
* L-iditol 2-dehydrogenase [EC:1.1.1.14] (K00008)
* mannitol-1-phosphate 5-dehydrogenase [EC:1.1.1.17] (K00009)
* fructuronate reductase [EC:1.1.1.57] (K00040)
* tagaturonate reductase [EC:1.1.1.58] (K00041)
* mannitol 2-dehydrogenase [EC:1.1.1.67] (K00045)
* sorbitol-6-phosphate 2-dehydrogenase [EC:1.1.1.140] (K00068)
* galactitol-1-phosphate 5-dehydrogenase [EC:1.1.1.251] (K00094)
* L-gulonate 5-dehydrogenase [EC:1.1.1.380] (K08322)
* galactitol 2-dehydrogenase / sorbitol dehydrogenase [EC:1.1.1.16 1.1.1.-] (K21620)
* L-galactonate 5-dehydrogenase [EC:1.1.1.414] (K23005)
* L-galactonate 5-dehydrogenase [EC:1.1.1.414] (K23007)
* mannitol 2-dehydrogenase [EC:1.1.1.67] (K27924)
* mannitol 2-dehydrogenase (NADP+) [EC:1.1.1.138] (K28607)
